Relations of Homo sapiens 4-hydroxy-3-all-trans-decaprenylbenzoic acid in Recon X, through Pathway Commons
Pathway Commons derived these pairs by rule from the database's reactions. Any PMIDs belong to those reactions, and may not test the pair.

4-hydroxy-3-all-trans-decaprenylbenzoic acid is produced from 4-hydroxybenzoate [PMID 1965190, 7380842, 15153069].
4-hydroxy-3-all-trans-decaprenylbenzoic acid is used to produce 3-decaprenyl-4,5-dihydroxybenzoic acid [PMID 11051212].